TFTC
Signalling relations curated in SPIKE. Organism: Homo sapiens.

Complex with members: TADA1, KAT2A, TADA2B, TADA3, SUPT3H, SUPT7L, TAF5L, TAF6L, TAF9, TAF9B, TAF10, TAF12, TRRAP, ATXN7, SAP130, SUPT20H